col4a6 (ZFIN:ZDB-GENE-101001-2)
GO-CAM causal activity model. Organism: Danio rerio.

Annotated activities:
- col4a6 acts causally upstream of or within basement membrane organization [mutant phenotype: PMID 26451951]
- col4a6 acts causally upstream of or within axon extension involved in axon guidance [mutant phenotype: PMID 26451951]